A biochemical reaction

Equation:
Chitin(n+m) + Reduced acceptor + Oxygen <=> [(1->4)-N-Acetyl-beta-D-glucosaminyl]n-(1->4)-N-acetyl-2-deoxy-2-amino-D-glucono-1,5-lactone + Chitin(m) + Acceptor + H2O

Compounds:
- H2O (C00001, H2O)
- Oxygen (C00007, O2)
- Acceptor (C00028)
- Reduced acceptor (C00030)
- Chitin (C00461, (C8H13NO5)n)
- [(1->4)-N-Acetyl-beta-D-glucosaminyl]n-(1->4)-N-acetyl-2-deoxy-2-amino-D-glucono-1,5-lactone (C21564)

Name of this reaction: chitin,hydrogen-donor:oxygen oxidoreductase (N-acetyl-beta-D-glucosaminyl C1-hydroxylating/C4-dehdrogenating)
KEGG reaction R11660

Enzymes:
- lytic chitin monooxygenase (EC 1.14.99.53)
